Pentose and glucuronate interconversion in Phenylobacterium zucineum (strain HLK1)

Class: Carbohydrate metabolism

Member: Uronate isomerase, gene uxaC (PHZ_c2452), UniProt B4RGF5, EC 5.3.1.12
  D-glucuronate = D-fructuronate [RHEA:13049]
  aldehydo-D-galacturonate = keto-D-tagaturonate [RHEA:27702]
  Evidence for the pathway: by sequence model
